Organism: Chlamydia trachomatis serovar D (strain ATCC VR-885 / DSM 19411 / UW-3/Cx)

Member: Bifunctional protein FolD, gene folD (CT_078), UniProt O84081, EC 1.5.1.5, 3.5.4.9
  (6R)-5,10-methylene-5,6,7,8-tetrahydrofolate + NADP(+) = (6R)-5,10-methenyltetrahydrofolate + NADPH [RHEA:22812]
  (6R)-5,10-methenyltetrahydrofolate + H2O = (6R)-10-formyltetrahydrofolate + H(+) [RHEA:23700]
  Function: Catalyzes the oxidation of 5,10-methylenetetrahydrofolate to 5,10-methenyltetrahydrofolate and then the hydrolysis of 5,10-methenyltetrahydrofolate to 10-formyltetrahydrofolate.
  Evidence for the pathway: by sequence model
Member: Serine hydroxymethyltransferase, gene glyA (CT_432), UniProt O84439, EC 2.1.2.1
  (6R)-5,10-methylene-5,6,7,8-tetrahydrofolate + glycine + H2O = (6S)-5,6,7,8-tetrahydrofolate + L-serine [RHEA:15481]
  Cofactors: pyridoxal 5'-phosphate
  Location: Cytoplasm
  Evidence for the pathway: by sequence model

Pathway: tetrahydrofolate interconversion (one-carbon metabolism) in Chlamydia trachomatis serovar D (strain ATCC VR-885 / DSM 19411 / UW-3/Cx).
